Pathway figure: DAF-2 Insulin-like Signaling Pathway Independently Regulates Aging and Immunity
Paper: The DAF-2 Insulin-like Signaling Pathway Independently Regulates Aging and Immunity in C. elegans. Eric A. Evans, et al. Aging Cell. ;7(6):879-893. PMC2630471, F5
Candidate Caenorhabditis elegans genes, from OCR of the figure and alias matching: pdk-1, daf-2, aap-1, daf-18, age-1, akt-1, akt-2, sgk-1, daf-16
Candidate Homo sapiens genes, from OCR of the figure and alias matching: INS, PDK1, PTEN, AKT1, AKT2, SGK1

Caption: Activation of DAF-2 potentiates the generation of PIP3 by AGE-1, which in turn activates PDK-1. Activated PDK-1 leads to the phosphorylation of DAF-16 by AKT-1, AKT-2, and SGK-1. AKT-1 and AKT-2 contribute to the regulation of pathogen resistance and lifespan, whereas SGK-1 regulates lifespan but not pathogen resistance. A hypothetical PDK-1-independent input to AKT-1 and AKT-2 is also indicated. Model adapted from () with additional data from this report.
